Curated chemical-gene interactions, Comparative Toxicogenomics Database
Organism: Mus musculus

Interactions in context:
- the compound binds to and results in increased activity of NR1I2 protein (PMID 33049310)
- the compound binds to and results in increased activity of PPARG protein (PMID 33049310)

Compound: ethafluralin (MeSH C027392)
